Organism: Escherichia coli K-12 MG1655
EC: 2.3.1.274
Location: Cytoplasm.
General function: Involved in catalytic activity
Specific function: Catalyzes the reversible formation of acyl-phosphate (acyl-PO(4)) from acyl-[acyl-carrier-protein] (acyl-ACP). This enzyme utilizes acyl-ACP as fatty acyl donor, but not acyl-CoA

Reactions
Glycerol 3-phosphate + Acyl-CoA <=> 1-Acyl-sn-glycerol 3-phosphate + Coenzyme A
Acyl-[acyl-carrier protein] + Glycerol 3-phosphate <=> 1-Acyl-sn-glycerol 3-phosphate + Acyl-carrier protein
Dodecanoyl-ACP (n-C12:0ACP) + Hydrogen ion + Phosphate => acyl carrier protein + Dodecanoly-phosphate (n-C12:0)
Hydrogen ion + cis-octadec-11-enoyl-[acyl-carrier protein] (n-C18:1) + Phosphate => acyl carrier protein + Octadecanoyl-phosphate (n-C18:1)
Hydrogen ion + Myristoyl-ACP (n-C14:0ACP) + Phosphate => acyl carrier protein + Tetradecanoyl-phosphate (n-C14:0)
Hydrogen ion + Octadecanoyl-ACP (n-C18:0ACP) + Phosphate => acyl carrier protein + Octadecanoyl-phosphate (n-C18:0)
Hydrogen ion + Palmitoyl-ACP (n-C16:0ACP) + Phosphate => acyl carrier protein + Hexadecanoyl-phosphate (n-C16:0)
Acyl-[acyl-carrier-protein] + Inorganic phosphate => acyl-phosphate + [acyl-carrier-protein]

Metabolites
Coenzyme A; Dodecanoly-phosphate (n-C12:0); Glycerol 3-phosphate; Hexadecanoyl-phosphate (n-C16:0); Hydrogen ion; Inorganic phosphate; Octadecanoyl-phosphate (n-C18:0); Octadecanoyl-phosphate (n-C18:1); Phosphate; Tetradecanoyl-phosphate (n-C14:0)

Gene Ontology
Function: catalytic activity
Process: carboxylic acid metabolic process; cellular metabolic process; fatty acid biosynthetic process; fatty acid metabolic process; metabolic process; monocarboxylic acid metabolic process; organic acid metabolic process; oxoacid metabolic process

References
PMID 9278503, PMID 16738553, PMID 1447160, PMID 8905232, PMID 17645809

Protein: Phosphate acyltransferase (plsX, b1090, UniProt P27247); also called Acyl-ACP phosphotransacylase, Acyl-[acyl-carrier-protein]--phosphate acyltransferase, Phosphate-acyl-ACP acyltransferase